EC 1.17.3.2: xanthine oxidase (BRENDA) (part 1 of 8)
Reaction: xanthine + H2O + O2 = Urate + H2O2
Class: Oxidoreductases > Acting on CH or CH2 groups > With oxygen as acceptor
Synonyms: AXOR, EC 1.1.3.2, EC 1.1.3.22, EC 1.2.3.2., hypoxanthine oxidase, hypoxanthine-xanthine oxidase, hypoxanthine:oxygen oxidoreductase, More, oxidase, xanthine, Schardinger enzyme, xanthine oxidase, xanthine oxidoreductase, xanthine: oxygen oxidoreductase, xanthine:O2 oxidoreductase, xanthine:oxygen oxidoreductase, xanthine:xanthine oxidase, XnOx, XO, XOD, XOR
KEGG pathways: Biosynthesis of secondary metabolites; Caffeine metabolism; Drug metabolism - other enzymes; Histidine metabolism; Microbial metabolism in diverse environments; Nitrogen metabolism; Purine metabolism; Retinol metabolism
MetaCyc pathways: L-histidine degradation VI; adenosine nucleotides degradation I; adenosine nucleotides degradation II; caffeine degradation III (bacteria, via demethylation); caffeine degradation IV (bacteria, via demethylation and oxidation); guanosine nucleotides degradation I; guanosine nucleotides degradation II; guanosine nucleotides degradation III; inosine 5'-phosphate degradation; nitrate reduction II (assimilatory); purine nucleobases degradation II (anaerobic); theophylline degradation
BRENDA pathways: non-pathway related; purine metabolism

Maia, L.; Mira, L. Xanthine oxidase and aldehyde oxidase: A simple procedure for the simultaneous purification from rat liver (2002), Arch. Biochem. Biophys., 400, 48-53.
Organisms: Rattus norvegicus
Protein: the xanthine dehydrogenase form can be obtained through incubation of xanthine oxidase with sulphydryl reducing reagents
Substrates and products: xanthine + H2O + O2 -> urate + H2O2
Specific activity: 3.64 µmol/min/mg
Localisation: cytosol
Source tissue: liver
Subunits: on polyacrylamide gel electrophoresis in presence of SDS and 2-mercaptoethanol the purified xanthine oxidase is dissociated into one major band of approximately 150000 Da and three bands of 100000 Da, 60000 Da and 40000 Da
pH stability: 7.8 (5°C or 10°C, 6 months, no significant loss of activity)
Stability: the xanthine dehydrogenase form can be obtained through incubation of xanthine oxidase with sulfhydryl reducing reagents
Purification: simultaneous purification of xanthine oxidase and aldehyde oxidase
Names used: XO

Kramer, S.P.; Johnson, J.L.; Ribeiro, A.A.; Millington, D.S.; Rajagopalan, K.V. The structure of the molybdenum cofactor. Characterization of di-(carboxamidomethyl)molybdopterin from sulfite oxidase and xanthine oxidase (1987), J. Biol. Chem., 262, 16357-16363.
Organisms: Bos taurus
Substrates and products: hypoxanthine + 2 H2O + 2 O2 -> urate + 2 H2O2; xanthine + H2O + O2 -> uric acid + H2O2 (electron acceptor O2)
Cofactors: FAD (flavoprotein)
Metals and ions: Iron (iron-molybdenum protein); Molybdenum (molybdenum cofactor is a complex between molybdenum and molybdopterin (a 6-alkylpterin with 4-carbon side chain which has an enedithiol at carbon 1' and 2', a hydroxyl at carbon 3', and a terminal phosphate group)); Molybdenum (an iron-molybdenum protein)
Source tissue: milk
Post-translational modification: proteolytic modification

Johnson, J.L.; Hainline, B.E.; Rajagopalan, K.V. Characterization of the molybdenum cofactor of sulfite oxidase, xanthine, oxidase, and nitrate reductase. Identification of a pteridine as a structural component (1980), J. Biol. Chem., 255, 1783-1786.
Organisms: Bos taurus
Substrates and products: hypoxanthine + 2 H2O + 2 O2 -> urate + 2 H2O2; xanthine + H2O + O2 -> uric acid + H2O2 (electron acceptor O2)
Cofactors: FAD (flavoprotein)
Metals and ions: Iron (iron-molybdenum protein); Molybdenum (molybdenum cofactor is a complex between molybdenum and molybdopterin (a 6-alkylpterin with 4-carbon side chain which has an enedithiol at carbon 1' and 2', a hydroxyl at carbon 3', and a terminal phosphate group)); Molybdenum (an iron-molybdenum protein)
Source tissue: milk
Post-translational modification: proteolytic modification

Bray, R.C. Molybdenum iron-sulfur flavin hydroxylases and related enzymes (1975), The Enzymes, 3rd Ed. (Boyer, P. D. , ed. ), 12, 299-419.
Organisms: Bos taurus, Drosophila melanogaster, Gallus gallus
Reaction and mechanism: xanthine + H2O + O2 = urate + H2O2 (mechanism) [Bos taurus]
Substrates and products: 1-methyl-2-hydroxypurine + H2O + O2 -> 1-methyl-2-hydroxy-7,9-dihydropurin-8-one + H2O2 [Bos taurus]; 1-methylxanthine + H2O + O2 -> 1-methylurate + H2O2 [Bos taurus]; 3-methylhypoxanthine + H2O + O2 -> 3-methylxanthine + H2O2 [Bos taurus]; 6,8-dihydroxypurine + H2O + O2 -> ? [Bos taurus]; 6-cyanopurine + H2O + O2 -> 6-cyano-7,9-dihydropurine-8-one [Bos taurus]; 6-thioxanthine + H2O + O2 -> 6-thiourate + H2O2 [Bos taurus]; acetaldehyde + H2O + O2 -> acetic acid + H2O2 [Bos taurus]; adenine + H2O + O2 -> 6-amino-7,9-dihydropurin-8-one + H2O2 [Bos taurus]; allopurinol + H2O + O2 -> ? [Bos taurus]; hypoxanthine + 2 H2O + 2 O2 -> urate + 2 H2O2 [Gallus gallus, Drosophila melanogaster, Bos taurus]; N1-methylnicotinamide + H2O + O2 -> ? [Bos taurus]; NADH + H2O + O2 -> NAD+ + H2O2 [Bos taurus]; pteridine + H2O + O2 -> ? (and derivatives, e.g.: 4-amino-7-hydroxy pteridine, 4-hydroxy-7-azapteridine) [Bos taurus]; purine + H2O + O2 -> 7,9-dihydropurin-8-one + H2O2 (purine and derivatives) [Bos taurus]; pyrimidine derivatives + H2O + O2 -> ? (e.g. 2-hydroxypyrimidine) [Bos taurus]; pyrimidine derivatives + H2O + O2 -> ? (6-hydroxy-6-aminepyrimidine) [Bos taurus]; pyrimidine derivatives + H2O + O2 -> ? (7-hydroxy-(1,2,5)-thiadiazolo(3,4-d)-pyrimidine) [Gallus gallus, Drosophila melanogaster]; salicylaldehyde + H2O + O2 -> salicylic acid + H2O2 [Bos taurus]; xanthine + H2O + O2 -> uric acid + H2O2 (electron acceptor methylene blue; product: under some conditions the product is mainly superoxide rather than peroxide: RH + H2O + 2 O2 = ROH + 2 H+ + 2 O2-) [Bos taurus]; xanthine + H2O + O2 -> uric acid + H2O2 (electron acceptor NAD+; product: under some conditions the product is mainly superoxide rather than peroxide: RH + H2O + 2 O2 = ROH + 2 H+ + 2 O2-) [Bos taurus]; xanthine + H2O + O2 -> uric acid + H2O2 (electron acceptor O2) [Gallus gallus, Drosophila melanogaster]; xanthine + H2O + O2 -> uric acid + H2O2 (electron acceptor O2; product: under some conditions the product is mainly superoxide rather than peroxide: RH + H2O + 2 O2 = ROH + 2 H+ + 2 O2-) [Bos taurus]; xanthine + H2O + O2 -> uric acid + H2O2 (electron acceptor quinones; product: under some conditions the product is mainly superoxide rather than peroxide: RH + H2O + 2 O2 = ROH + 2 H+ + 2 O2-) [Bos taurus]; xanthine + H2O + O2 -> uric acid + H2O2 (specificity for electron acceptor is low; product: under some conditions the product is mainly superoxide rather than peroxide: RH + H2O + 2 O2 = ROH + 2 H+ + 2 O2-) [Bos taurus]; xanthine + H2O + O2 -> uric acid + H2O2 (enzyme also oxidizes hypoxanthine, some other purines, pterines and aldehydes, i.e. possesses the activity of EC 1.2.3.1, probably acts on the hydrated derivatives of these substrates; product: under some conditions the product is mainly superoxide rather than peroxide: RH + H2O + 2 O2 = ROH + 2 H+ + 2 O2-) [Bos taurus]; xanthine + H2O + O2 -> uric acid + H2O2 (low specificity to substrate; product: under some conditions the product is mainly superoxide rather than peroxide: RH + H2O + 2 O2 = ROH + 2 H+ + 2 O2-) [Bos taurus]; xanthine + H2O + O2 -> uric acid + H2O2 (electron acceptor ferricyanide; product: under some conditions the product is mainly superoxide rather than peroxide: RH + H2O + 2 O2 = ROH + 2 H+ + 2 O2-) [Bos taurus]; xanthine + H2O + O2 -> uric acid + H2O2 (electron acceptor 2,6-dichlorophenolindophenol; product: under some conditions the product is mainly superoxide rather than peroxide: RH + H2O + 2 O2 = ROH + 2 H+ + 2 O2-) [Bos taurus]
Cofactors: FAD (flavoprotein) [Gallus gallus, Drosophila melanogaster, Bos taurus]; FAD (contains FAD, molybdenum and iron in the ratio 1 : 4 : 4) [Gallus gallus, Drosophila melanogaster, Bos taurus]
Metals and ions: Iron (iron-molybdenum protein) [Gallus gallus, Drosophila melanogaster, Bos taurus]; Iron (contains FAD, iron and molybdenum in the ratio 1/4/4) [Gallus gallus, Drosophila melanogaster, Bos taurus]; Molybdenum (contains FAD, molybdenum and iron in the ratio 1/4/4) [Gallus gallus, Drosophila melanogaster, Bos taurus]; Molybdenum (an iron-molybdenum protein) [Gallus gallus, Drosophila melanogaster, Bos taurus]
Inhibitors (-): 2,4-Diamino-6-hydroxy-s-triazine [Bos taurus]; 2,4-dinitrofluorobenzene [Bos taurus]; 2-Amino-4-hydroxypterine-6-aldehyde [Bos taurus]; allopurinol [Bos taurus]; arsenite [Bos taurus]; cyanide [Bos taurus, Gallus gallus]; formaldehyde [Bos taurus]; guanine [Bos taurus]; methanol [Bos taurus, Gallus gallus]; Purine-6-aldehyde [Bos taurus]; salicylate [Bos taurus]; thiocyanate [Drosophila melanogaster, Gallus gallus]; Urea [Bos taurus]
KM: 0.05 mM for O2 (cosubstrate xanthine, pH 8.5) [Bos taurus]; 0.08 mM for O2 (cosubstrate xanthine, pH 10.0) [Bos taurus]
kcat: 16.2 s-1 for xanthine (pH 8.2, 23.5°C) [Bos taurus]
Specific activity: 2.4-5.1 µmol/min/mg [Bos taurus]
Source tissue: liver [Gallus gallus, Bos taurus]; milk [Bos taurus]
Post-translational modification: proteolytic modification [Gallus gallus, Drosophila melanogaster, Bos taurus]
Subunits: dimer (2 * 150000, SDS-PAGE) [Bos taurus]; dimer (2 * 130000-140000) [Drosophila melanogaster]; dimer (2 * 120000) [Gallus gallus]
Molecular weight: 120000 Da (2 * 120000) [Gallus gallus]; 150000 Da (2 * 150000, SDS-PAGE) [Bos taurus]
pH optimum: 8.3 [Bos taurus]

Eger, B.T.; Okamoto, K.; Enroth, C.; Sato, M.; Nishino, T.; Pai, E.F.; Nishino, T. Purification, crystallization and preliminary X-ray diffraction studies of xanthine dehydrogenase and xanthine oxidase isolated from bovine milk (2000), Acta Crystallogr. Sect. D, 56, 1656-1658.
Organisms: Bos taurus
Substrates and products: hypoxanthine + 2 H2O + 2 O2 -> urate + 2 H2O2; xanthine + H2O + O2 -> uric acid + H2O2 (electron acceptor O2)
Cofactors: FAD (flavoprotein)
Metals and ions: Iron (iron-molybdenum protein); Molybdenum (an iron-molybdenum protein)
Inhibitors (-): allopurinol (used as anti-gout drug)
Post-translational modification: proteolytic modification
Crystal structure: batch method most suitable for crystallization

Enroth, C.; Eger, B.T.; Okamoto, K.; Nishino, T.; Nishino, T.; Pai, E.F. Crystal structures of bovine milk xanthine dehydrogenase and xanthine oxidase: Structure-based mechanism of conversion (2000), Proc. Natl. Acad. Sci. USA, 97, 10723-10728.
Organisms: Bos taurus
Substrates and products: hypoxanthine + 2 H2O + 2 O2 -> urate + 2 H2O2; xanthine + H2O + O2 -> uric acid + H2O2 (electron acceptor O2)
Cofactors: FAD (flavoprotein); molybdopterin (one cofactor per subunit, oxidation of xanthine takes place at this center, electrons are rapidly distributed to the other centers by intramolecular electron transfer)
Metals and ions: Iron (iron-molybdenum protein); Molybdenum (an iron-molybdenum protein)
Post-translational modification: reversible conversion of xanthine dehydrogenase to xanthin oxidase can be achieved by modification of Cys535 and Cys992, tryptic proteolysis of xanthine dehydrogenase after Lys551 or pancreatin cleavage after Leu219 and Lys569 results in irreversible transformation to xanthine oxidase; proteolytic modification
Crystal structure: 2.5 A resolution, each enzyme subunit is composed of an N-terminal 20000 Da domain containing two iron sulfur centers, a central 40000 Da FAD domain and a C-terminal 85000 molybdopterin binding domain, the four redox centers are aligned in a linear fashion

McManaman, J.L.; Neville, M.C.; Wright, R.M. Mouse mammary gland xanthine oxidoreductase: Purification, characterization, and regulation (1999), Arch. Biochem. Biophys., 371, 308-316.
Organisms: Mus musculus
Substrates and products: hypoxanthine + 2 H2O + 2 O2 -> urate + 2 H2O2; xanthine + H2O + O2 -> uric acid + H2O2 (electron acceptor O2)
Cofactors: FAD (flavoprotein)
Metals and ions: Iron (iron-molybdenum protein); Molybdenum (an iron-molybdenum protein)
Specific activity: 5.2 µmol/min/mg
Localisation: lipid droplet (milk lipid globule membrane possesses enzyme activity capable of catalyzing the conversion of xanthine dehydrogenase to xanthine oxidase, kinetic of this process is consistent with the rapid appearence of xanthine oxidase in milk)
Source tissue: mammary gland
Post-translational modification: proteolytic modification
Purification: 60% ammonium sulfate, benzamidine-Sepharose

Waud, W.R.; Rajagopalan, K.V. Purification and properties of the NAD+-dependent (type D) and O2-dependent (type O) forms of rat liver xanthine dehydrogenase (1976), Arch. Biochem. Biophys., 172, 354-364.
Organisms: Rattus norvegicus
Substrates and products: hypoxanthine + 2 H2O + 2 O2 -> urate + 2 H2O2; xanthine + H2O + O2 -> uric acid + H2O2 (electron acceptor O2)
Cofactors: FAD (flavoprotein)
Metals and ions: Iron (iron-molybdenum protein); Molybdenum (an iron-molybdenum protein)
KM: 0.002 mM for xanthine
Source tissue: liver
Post-translational modification: liver enzyme is unstable as dehydrogenase and is gradually converted to oxidase; proteolytic modification
Stability: rat liver enzyme is unstable as dehydrogenase and is gradually converted to oxidase

Della Corte, E.; Stirpe, F. The regulation of rat liver xanthine oxidase. Involvement of thiol groups in the conversion of the enzyme activity from dehydrogenase (type D) into oxidase (type O) and purification of the enzyme (1972), Biochem. J., 126, 739-745.
Organisms: Rattus norvegicus
Substrates and products: hypoxanthine + 2 H2O + 2 O2 -> urate + 2 H2O2; xanthine + H2O + O2 -> uric acid + H2O2 (electron acceptor O2)
Cofactors: FAD (flavoprotein)
Metals and ions: Iron (iron-molybdenum protein); Molybdenum (an iron-molybdenum protein)
Specific activity: 189.6 µmol/min/mg (electron acceptor O2); 800 µmol/min/mg (electron acceptors O2 and NAD+)
Source tissue: liver
Post-translational modification: the enzyme from animal tissues can be interconverted to xanthine dehydrogenase, EC 1.1.1.204, the liver enzyme exists in vivo mainly in its dehydrogenase form, but can be converted into the oxidase form by storage at -20°C, by treatment with proteolytic enzymes or with organic solvents, or by thiol reagents such as Cu2+, N-ethylmaleimide or 4-hydroxymercuribenzoate, the effect of the thiol reagents can be reversed by thiols such as 1,4-dithioerythritol, in other animal tissues the enzyme exists almost entirely as EC 1.1.3.22 but can be converted into the dehydrogenase form by 1,4-dithioerythritol; proteolytic modification
Stability: the enzyme from animal tissues can be interconverted to EC 1.1.1.204, that from liver exists in vivo mainly as the dehydrogenase form, but can be converted into the oxidase form by storage at -20°C, by treatment with proteolytic enzymes or with organic solvents, or by thiol reagents such as Cu2+, N-ethylmaleimide or 4-hydroxymercuribenzoate, the effect of the thiol reagents can be reversed by thiols such as 1,4-dithioerythritol, in other animal tissues the enzyme exists almost entirely as EC 1.1.3.22 but can be converted into the dehydrogenase form by 1,4-dithioerythritol
Purification: ammonium sulfate, hydroxyapatite, DEAE-cellulose

Romao, M.J.; Archer, M.; Moura, I.; Moura, J.J.G.; Legall, J.; Engh, R.; Schneider, M.; Hof, P.; Huber, R. Crystal structure of the xanthine oxidase-related aldehyde oxido-reductase from D. gigas (1995), Science, 270, 1170-1176.
Organisms: Megalodesulfovibrio gigas
Substrates and products: hypoxanthine + 2 H2O + 2 O2 -> urate + 2 H2O2; xanthine + H2O + O2 -> uric acid + H2O2 (electron acceptor O2)
Cofactors: FAD (flavoprotein)
Metals and ions: Iron (iron-molybdenum protein); Molybdenum (an iron-molybdenum protein)
Post-translational modification: proteolytic modification
Crystal structure: 2.25 A resolution, enzyme contains a molybdoptererin cofactor and two different [2Fe-2S] centers, enzyme is folded into four domains, the first two bind the iron sulfur centers, the last two are involved in molybtopterin binding

Taneja, R.; Taneja, V. Xanthine oxidase in lentil (Lens esculenta) seedlings (1977), Biochim. Biophys. Acta, 485, 489-491.
Organisms: Lens culinaris
Protein: lentil
Substrates and products: hypoxanthine + 2 H2O + 2 O2 -> urate + 2 H2O2; xanthine + H2O + O2 -> uric acid + H2O2 (electron acceptor O2)
Cofactors: FAD (flavoprotein)
Metals and ions: Iron (iron-molybdenum protein); Molybdenum (an iron-molybdenum protein)
Inhibitors (-): xanthine (substrate inhibition at high concentration)
Source tissue: seedling
Post-translational modification: proteolytic modification
pH optimum: 8
pH range: 6-9 (pH 6.0: about 25% of activity maximum, pH 9.0: about 20% of activity maximum)

Woolfolk, C.A.; Downard, J.S. Bacterial xanthine oxidase from Arthrobacter S-2 (1978), J. Bacteriol., 135, 422-428.
Organisms: Arthrobacter sp., Arthrobacter sp. S-2
Protein: S-2 [Arthrobacter sp., Arthrobacter sp. S-2]
Substrates and products: 1-methylxanthine + H2O + O2 -> 1-methylurate + H2O2 [Arthrobacter sp.]; hypoxanthine + 2 H2O + 2 O2 -> urate + 2 H2O2 [Arthrobacter sp., Arthrobacter sp. S-2]; xanthine + H2O + O2 -> uric acid + H2O2 (electron acceptor O2) [Arthrobacter sp., Arthrobacter sp. S-2]; xanthine + H2O + O2 -> uric acid + H2O2 (Arthrobacter S-2 enzyme: relatively specific) [Arthrobacter sp., Arthrobacter sp. S-2]; xanthine + H2O + O2 -> uric acid + H2O2 (electron acceptor ferricyanide) [Arthrobacter sp., Arthrobacter sp. S-2]; xanthine + H2O + O2 -> uric acid + H2O2 (electron acceptor 2,6-dichlorophenolindophenol) [Arthrobacter sp., Arthrobacter sp. S-2]
Cofactors: FAD (flavoprotein) [Arthrobacter sp.]
Metals and ions: Iron (iron-molybdenum protein) [Arthrobacter sp.]; Molybdenum (an iron-molybdenum protein) [Arthrobacter sp.]
Inhibitors (-): xanthine (no substrate inhibition) [Arthrobacter sp.]
KM: 0.13 mM for xanthine [Arthrobacter sp.]; 0.13 mM for 1-Methylxanthine [Arthrobacter sp.]
Specific activity: 230 µmol/min/mg [Arthrobacter sp.]
Post-translational modification: proteolytic modification [Arthrobacter sp.]
Subunits: dimer (2 * 80000, SDS-PAGE) [Arthrobacter sp.]
Molecular weight: 80000 Da (2 * 80000, SDS-PAGE) [Arthrobacter sp.]; 146000 Da (gel filtration) [Arthrobacter sp.]
Stability: stable for more than 1 year with alternate freezing and thawing [Arthrobacter sp.]
Storage: -75°C, more than 1 year with alternate freezing and thawing, stable [Arthrobacter sp.]

Nathans, G.R.; Hade, E.P.K. Bovine milk xanthine oxidase: purification by ultrafiltration and conventional methods which omit addition of proteases: some criteria for homogeneity of native xanthine oxidase (1978), Biochim. Biophys. Acta, 526, 328-344.
Organisms: Bos taurus
Substrates and products: hypoxanthine + 2 H2O + 2 O2 -> urate + 2 H2O2; xanthine + H2O + O2 -> uric acid + H2O2 (electron acceptor O2)
Cofactors: FAD (flavoprotein)
Metals and ions: Iron (iron-molybdenum protein); Molybdenum (an iron-molybdenum protein)
Localisation: lipid droplet (enzyme is associated with bovine milk-fat-globule membrane); lipid particle
Source tissue: milk
Post-translational modification: proteolytic modification
Molecular weight: 100000 Da (approximate value, bovine milk, ultrafiltration)

Machida, Y.; Nakanishi, T. Purification and properties of xanthine oxidase from Enterobacter cloacae (1981), Agric. Biol. Chem., 45, 425-432.
Organisms: Enterobacter cloacae, Enterobacter cloacae KY 3074
Protein: KY 3074 [Enterobacter cloacae, Enterobacter cloacae KY 3074]
Substrates and products: 6-mercaptopurine + H2O + O2 -> 6-mercapto-7,9-dihydropurin-8-one + H2O2 (4.4% of activity with xanthin) [Enterobacter cloacae]; adenine + H2O + O2 -> 6-amino-7,9-dihydropurin-8-one + H2O2 (no activity with adenine) [Enterobacter cloacae]; guanine + H2O + O2 -> 2-amino-7,9-dihydro-1H-purine-6,8-dione + H2O2 (53.3% of activity with xanthin) [Enterobacter cloacae]; hypoxanthine + 2 H2O + 2 O2 -> urate + 2 H2O2 (92.3% of activity with xanthin) [Enterobacter cloacae, Enterobacter cloacae KY 3074]; purine + H2O + O2 -> 7,9-dihydropurin-8-one + H2O2 (purine and derivatives) [Enterobacter cloacae, Enterobacter cloacae KY 3074]; purine + H2O + O2 -> 7,9-dihydropurin-8-one + H2O2 (23.3% of activity with xanthine) [Enterobacter cloacae]; xanthine + H2O + O2 -> uric acid + H2O2 (electron acceptor O2) [Enterobacter cloacae, Enterobacter cloacae KY 3074]; xanthine + H2O + O2 -> uric acid + H2O2 (electron acceptor ferricyanide) [Enterobacter cloacae, Enterobacter cloacae KY 3074]; xanthine + H2O + O2 -> uric acid + H2O2 (electron acceptor 2,6-dichlorophenolindophenol) [Enterobacter cloacae, Enterobacter cloacae KY 3074]
Cofactors: FAD (flavoprotein) [Enterobacter cloacae]
Metals and ions: Iron (iron-molybdenum protein) [Enterobacter cloacae]; Molybdenum (an iron-molybdenum protein) [Enterobacter cloacae]
Inhibitors (-): Ag+ [Enterobacter cloacae]; ascorbic acid [Enterobacter cloacae]; Co2+ [Enterobacter cloacae]; Cu2+ [Enterobacter cloacae]; Fe3+ [Enterobacter cloacae]; H2O2 [Enterobacter cloacae]; p-chloromercuribenzoate [Enterobacter cloacae]
Specific activity: 15.2 µmol/min/mg [Enterobacter cloacae]
Post-translational modification: proteolytic modification [Enterobacter cloacae]
Subunits: dimer (2 * 69000, SDS-PAGE) [Enterobacter cloacae]
Molecular weight: 69000 Da (2 * 69000, SDS-PAGE) [Enterobacter cloacae]; 128000 Da (gel filtration) [Enterobacter cloacae]
pH optimum: 7.1 [Enterobacter cloacae]
pH range: 5-9 (pH 5.0: about 10% of activity maximum, pH 9.0: about 25% of activity maximum) [Enterobacter cloacae]
Temperature optimum: 35 °C [Enterobacter cloacae]; 37 °C (assay at) [Enterobacter cloacae]
Temperature range: 5 °C (5°C: about 10% of activity maximum, 60°C: about 50% of activity maximum) [Enterobacter cloacae]
pH stability: 6.2-6.8 (60°C, 30 min) [Enterobacter cloacae]
Thermal stability: 60 °C (pH 6.2-6.8, 30 min, stable) [Enterobacter cloacae]; 70 °C (30 min, complete loss of activity) [Enterobacter cloacae]

Bruder, G.; Heid, H.; Jarasch, E.D.; Keenan, T.W.; Mather, I.H. Characteristics of membrane-bound and soluble forms of xanthine oxidase from milk and endothelial cells of capillaries (1982), Biochim. Biophys. Acta, 701, 357-369.
Organisms: Bos taurus
Substrates and products: hypoxanthine + 2 H2O + 2 O2 -> urate + 2 H2O2; xanthine + H2O + O2 -> uric acid + H2O2 (electron acceptor O2)
Cofactors: FAD (flavoprotein)
Metals and ions: Iron (iron-molybdenum protein); Molybdenum (an iron-molybdenum protein)
Localisation: lipid particle; microsome (enzyme from milk and mammary gland); distribution of enzyme in milk globules, mammary gland and liver
Source tissue: liver; lung; milk
Post-translational modification: proteolytic modification

Krenitsky, T.A.; Spector, T.; Hall, W.W. Xanthine oxidase from human liver: purification and characterization (1986), Arch. Biochem. Biophys., 247, 108-119.
Organisms: Homo sapiens
Substrates and products: adenine + H2O + O2 -> 6-amino-7,9-dihydropurin-8-one + H2O2; allopurinol + H2O + O2 -> ?; benzaldehyde + H2O + O2 -> benzoate + H2O2; formycin B + H2O + O2 -> ?; hypoxanthine + 2 H2O + 2 O2 -> urate + 2 H2O2; N-methylnicotinamide + H2O + O2 <=> ? (poor oxidation reaction); N1-methylnicotinamide + H2O + O2 -> ?; purine + H2O + O2 -> 7,9-dihydropurin-8-one + H2O2 (purine and derivatives); xanthine + H2O + O2 -> uric acid + H2O2 (electron acceptor O2)
Cofactors: FAD (flavoprotein)
Metals and ions: Iron (iron-molybdenum protein); Molybdenum (an iron-molybdenum protein)
KM: 0.004 mM for allopurinol; 0.55 mM for formycin B; 0.93 mM for benzaldehyde; 48 mM for N-methylnicotinamide
Specific activity: 1.8 µmol/min/mg
Source tissue: liver
Post-translational modification: proteolytic modification
Subunits: dimer (2 * 150000, SDS-PAGE)
Molecular weight: 150000 Da (2 * 150000, SDS-PAGE); 300000 Da (gel filtration)

Berglund, L.; Rasmussen, J.T.; Andersen, M.D.; Rasmussen, M.S.; Petersen, T.E. Purification of the bovine xanthine oxidoreductase from milk fat globule membranes and cloning of complementary deoxyribonucleic acid (1996), J. Dairy Sci., 79, 198-204.
Organisms: Bos taurus
Substrates and products: hypoxanthine + 2 H2O + 2 O2 -> urate + 2 H2O2; xanthine + H2O + O2 -> uric acid + H2O2 (electron acceptor O2)
Cofactors: FAD (flavoprotein)
Metals and ions: Iron (iron-molybdenum protein); Molybdenum (an iron-molybdenum protein)
Post-translational modification: proteolytic modification
Subunits: dimer
Cloning: expression in Escherichia coli

Radi, R.; Rubbo, H.; Bush, K.; Freeman, B.A. Xanthine oxidase binding to glycosaminoglycans: kinetics and superoxide dismutase interactions of immobilized xanthine oxidase-heparin complexes (1997), Arch. Biochem. Biophys., 339, 125-135.
Organisms: Homo sapiens
Substrates and products: hypoxanthine + 2 H2O + 2 O2 -> urate + 2 H2O2; xanthine + H2O + O2 -> uric acid + H2O2 (electron acceptor O2; product: enzyme contributes to the oxidant stress component of ischemia-reperfusion injury to intestine and liver, O2- production decreases with increasing substrate concentrations)
Cofactors: FAD (flavoprotein)
Metals and ions: Iron (iron-molybdenum protein); Molybdenum (an iron-molybdenum protein)
KM: 0.003 mM for xanthine; 0.015 mM for xanthine (heparin-Sepharose 6B-bound enzyme)
Localisation: enzyme binds to endothelial cells in a partially heparin-reversible manner
Post-translational modification: proteolytic modification
Stability: heparin-Sepharose 6B-bound enzyme, half-life: 120 h and 67 h at 4°C and 20°C respectively, free enzyme, 61 h and 45 h at 4°C and 67°C respectively

Ízer, N.; Muftuoglu, M.; Ataman, D.; Ercan, A.; Ígus, I.H. Simple, high-yield purification of xanthine oxidase from bovine milk (1999), J. Biochem. Biophys. Methods, 39, 153-159.
Organisms: Bos taurus
Substrates and products: hypoxanthine + 2 H2O + 2 O2 -> urate + 2 H2O2; xanthine + H2O + O2 -> uric acid + H2O2 (electron acceptor O2)
Cofactors: FAD (flavoprotein)
Metals and ions: Iron (iron-molybdenum protein); Molybdenum (an iron-molybdenum protein)
Specific activity: 10.16 µmol/min/mg
Post-translational modification: proteolytic modification
Subunits: dimer (1 * 152000, 1 * 131000, SDS-PAGE)
Molecular weight: 131000 Da (1 * 152000, 1 * 131000, SDS-PAGE); 152000 Da (1 * 152000, 1 * 131000, SDS-PAGE)
Purification: ammonium sulfate, DEAE-Sepaharose

Houston, M.; Esteveze, A.; Chumley, P.; Aslan, M.; Marklund, S.; Parks, D.A.; Freeman, B.A. Binding of xanthine oxidase to vascular endothelium (1999), J. Biol. Chem., 274, 4985-4994.
Organisms: Bos taurus
Substrates and products: hypoxanthine + 2 H2O + 2 O2 -> urate + 2 H2O2; pterin + H2O + O2 -> isoxanthopterin + H2O2; xanthine + H2O + O2 -> uric acid + H2O2 (electron acceptor O2)
Cofactors: FAD (flavoprotein)
Metals and ions: Iron (iron-molybdenum protein); Molybdenum (an iron-molybdenum protein)
Inhibitors (-): allopurinol
KM: 0.0015 mM for pterin (cell-associated enzyme, determined in intact cell monolayers); 0.0016 mM for pterin; 0.0034 mM for xanthine (cell-associated enzyme, determined in intact cell monolayers); 0.0036 mM for xanthine
Localisation: enzyme binds specifically and with high affinity to bovine aortic endothelial cells, increasing cell xanthine oxidase activity up to 10fold, circulating xanthine oxidase may therefore bind to vascular cells, impairing cell function via oxidative mechanisms
Post-translational modification: proteolytic modification

Moini, H.; Guo, Q.; Packer, L. Enzyme inhibiton and protein-binding action of the procyanidin-rich french maritime pine bark extract, pycnogenol: effect on xanthine oxidase (2000), J. Agric. Food Chem., 48, 5630-5639.
Organisms: Rattus norvegicus
Substrates and products: hypoxanthine + 2 H2O + 2 O2 -> urate + 2 H2O2; xanthine + H2O + O2 -> uric acid + H2O2 (electron acceptor O2)
Cofactors: FAD (flavoprotein)
Metals and ions: Iron (iron-molybdenum protein); Molybdenum (an iron-molybdenum protein)
Inhibitors (-): pycnogenol (extract from french maritime pine bark, contains 75% (w/w) procyanidins formed by catechin and epicatechin but also taxifolin and phenolcarbonic acids and their glycosides, uncompetitive inhibitor, 0.01 mg/ml, 35% inhibition, 0.1 mg/ml, 80% inhibition, enzyme recovers activity upon dissociation of pycnogenol from enzyme)
KM: 0.0018 mM for xanthine
Specific activity: 0.885 µmol/min/mg
Post-translational modification: proteolytic modification

Pritsos, C.A. Cellular distribution, metabolism and regulation of the xanthine oxidoreductase enzyme system (2000), Chem. Biol. Interact., 129, 195-208.
Organisms: Bos taurus, Homo sapiens
Substrates and products: 6'-deoxyacyclovir + H2O + O2 -> acyclovir + H2O2 (prodrug of the antiviral agent acyclovir) [Homo sapiens]; hypoxanthine + 2 H2O + 2 O2 -> urate + 2 H2O2 [Homo sapiens, Bos taurus]; NADH + H2O + O2 -> NAD+ + H2O2 [Bos taurus]; xanthine + H2O + O2 -> uric acid + H2O2 (electron acceptor O2) [Homo sapiens, Bos taurus]; xanthine + NO2- -> uric acid + NO [Bos taurus]
Cofactors: FAD (flavoprotein) [Homo sapiens, Bos taurus]
Metals and ions: Iron (iron-molybdenum protein) [Homo sapiens, Bos taurus]; Molybdenum (an iron-molybdenum protein) [Homo sapiens, Bos taurus]
Source tissue: liver [Bos taurus]; liver (together with intestine highest enzyme activity of any tissue due to xanthine oxidase rich parenchyma cells of this tissues) [Homo sapiens]
Post-translational modification: proteolytic modification [Homo sapiens, Bos taurus]

Clynes, M.M.; Hurley, M.P.; Shannon, M.F. Xanthine oxidase activity in mammalian cell cultures (1979), Biochem. Soc. Trans., 7, 72-74.
Organisms: Mus musculus
Protein: mouse embryo cell lines: 3T3, 3T6, B-3T3, 3T12
Substrates and products: hypoxanthine + 2 H2O + 2 O2 -> urate + 2 H2O2; xanthine + H2O + O2 -> uric acid + H2O2 (electron acceptor O2)
Cofactors: FAD (flavoprotein)
Metals and ions: Iron (iron-molybdenum protein); Molybdenum (an iron-molybdenum protein)
Specific activity: 0.0002-0.0022 µmol/min/mg (enzyme activity in embryo cell lines)
Source tissue: 3T6-Swiss albino cell; BALB/3T12-3 cell (mouse embryo cell line: 3T12); NIH-3T3 cell
Post-translational modification: proteolytic modification

Catigani, G.L.; Chytil, F.; Darby, W.J. Purification and characterization of xanthine oxidase from livers of vitamin E deficient rabbits (1975), Biochim. Biophys. Acta, 377, 34-41.
Organisms: Oryctolagus cuniculus
Substrates and products: hypoxanthine + 2 H2O + 2 O2 -> urate + 2 H2O2; xanthine + H2O + O2 -> uric acid + H2O2 (electron acceptor O2)
Cofactors: FAD (flavoprotein)
Metals and ions: Iron (iron-molybdenum protein); Molybdenum (an iron-molybdenum protein)
Specific activity: 0.278 µmol/min/mg
Source tissue: liver
Post-translational modification: proteolytic modification
Subunits: oligomer (x * 52000 + x * 99000, SDS-PAGE)
Molecular weight: 52000 Da (x * 52000 + x * 99000, SDS-PAGE); 99000 Da (x * 52000 + x * 99000, SDS-PAGE); 280000 Da (gel filtration)
pH optimum: 8.1
pH range: 7.7-9.1 (at pH 7.7 and 9.1: about 30% of activity maximum)

Zikakis, J.P.; Dressel, M.A.; Silver, M.R. Bovine, caprine, and human milk xanthine oxidases: isolation, purification, and characterization (1983), Instrum. Anal. Foods, Recent Prog. (Proc. Symp. Int. Flavor Conf. , 3rd Ed. , Charalambous, G. , Inglett, G. , eds. ), 2, 243-303.
Organisms: Bos taurus, Canis lupus familiaris, Capra hircus, Cavia porcellus, Equus asinus, Equus caballus, Felis catus, Homo sapiens, Mus musculus, Oryctolagus cuniculus, Ovis aries, Rattus norvegicus, Erythrocebus patas, Erythrocebus patas Patas monkey
Protein: Patas monkey [Erythrocebus patas, Erythrocebus patas Patas monkey]
Natural substrates and products: carboxylic aldehyde + H2O + O2 -> carboxylic acid + H2O2 (enzyme is implicated in the control of various redox reactions in the cell, in milk: assures absorption of iron from the gut, coupling antibacterial effect via the lactoperoxidase system) [Cavia porcellus, Mus musculus, Homo sapiens, Rattus norvegicus, Bos taurus, Oryctolagus cuniculus, Ovis aries, Canis lupus familiaris, Felis catus, Capra hircus, Equus caballus, Equus asinus, Erythrocebus patas, Erythrocebus patas Patas monkey]; pteridine + H2O + O2 -> ? [Cavia porcellus, Mus musculus, Homo sapiens, Rattus norvegicus, Bos taurus, Oryctolagus cuniculus, Ovis aries, Canis lupus familiaris, Felis catus, Capra hircus, Equus caballus, Equus asinus, Erythrocebus patas, Erythrocebus patas Patas monkey]; purine + H2O + O2 -> ? [Cavia porcellus, Mus musculus, Homo sapiens, Rattus norvegicus, Bos taurus, Oryctolagus cuniculus, Ovis aries, Canis lupus familiaris, Felis catus, Capra hircus, Equus caballus, Equus asinus, Erythrocebus patas, Erythrocebus patas Patas monkey]
Substrates and products: hypoxanthine + 2 H2O + 2 O2 -> urate + 2 H2O2 [Cavia porcellus, Mus musculus, Homo sapiens, Rattus norvegicus, Bos taurus, Oryctolagus cuniculus, Ovis aries, Canis lupus familiaris, Felis catus, Capra hircus, Equus caballus, Equus asinus, Erythrocebus patas, Erythrocebus patas Patas monkey]; xanthine + H2O + O2 -> uric acid + H2O2 (electron acceptor O2) [Cavia porcellus, Mus musculus, Homo sapiens, Rattus norvegicus, Bos taurus, Oryctolagus cuniculus, Ovis aries, Canis lupus familiaris, Felis catus, Capra hircus, Equus caballus, Equus asinus, Erythrocebus patas, Erythrocebus patas Patas monkey]
Cofactors: FAD (flavoprotein) [Cavia porcellus, Mus musculus, Homo sapiens, Rattus norvegicus, Bos taurus, Oryctolagus cuniculus, Ovis aries, Canis lupus familiaris, Felis catus, Capra hircus, Equus caballus, Equus asinus, Erythrocebus patas]
Metals and ions: Iron (iron-molybdenum protein) [Cavia porcellus, Mus musculus, Homo sapiens, Rattus norvegicus, Bos taurus, Oryctolagus cuniculus, Ovis aries, Canis lupus familiaris, Felis catus, Capra hircus, Equus caballus, Equus asinus, Erythrocebus patas]; Molybdenum (an iron-molybdenum protein) [Cavia porcellus, Mus musculus, Homo sapiens, Rattus norvegicus, Bos taurus, Oryctolagus cuniculus, Ovis aries, Canis lupus familiaris, Felis catus, Capra hircus, Equus caballus, Equus asinus, Erythrocebus patas]
KM: 0.00924 mM for hypoxanthine (membrane-bound enzyme) [Homo sapiens]; 0.0134 mM for hypoxanthine (free enzyme) [Homo sapiens]; 0.0264 mM for xanthine (membrane-bound enzyme) [Homo sapiens]; 0.0279 mM for xanthine (free enzyme) [Homo sapiens]
Specific activity: 2.04 µmol/min/mg (colostrum) [Homo sapiens]; 7.8 µmol/min/mg (milk) [Bos taurus]; 123 µmol/min/mg (milk) [Capra hircus]
Localisation: lipid droplet [Bos taurus]; lipid droplet (membrane-bound) [Felis catus]
Source tissue: colostrum [Cavia porcellus, Mus musculus, Homo sapiens, Rattus norvegicus, Bos taurus, Oryctolagus cuniculus, Ovis aries, Canis lupus familiaris, Felis catus, Capra hircus, Equus caballus, Equus asinus, Erythrocebus patas]; liver [Cavia porcellus, Mus musculus, Homo sapiens, Rattus norvegicus, Bos taurus, Oryctolagus cuniculus, Ovis aries, Canis lupus familiaris, Felis catus, Capra hircus, Equus caballus, Equus asinus, Erythrocebus patas]; milk [Cavia porcellus, Mus musculus, Homo sapiens, Rattus norvegicus, Bos taurus, Oryctolagus cuniculus, Ovis aries, Canis lupus familiaris, Felis catus, Capra hircus, Equus caballus, Equus asinus, Erythrocebus patas]
Post-translational modification: the enzyme from animal tissues can be interconverted to xanthine dehydrogenase, EC 1.1.1.204, the liver enzyme exists in vivo mainly in its dehydrogenase form, but can be converted into the oxidase form by storage at -20°C, by treatment with proteolytic enzymes or with organic solvents, or by thiol reagents such as Cu2+, N-ethylmaleimide or 4-hydroxymercuribenzoate, the effect of the thiol reagents can be reversed by thiols such as 1,4-dithioerythritol, in other animal tissues the enzyme exists almost entirely as EC 1.1.3.22 but can be converted into the dehydrogenase form by 1,4-dithioerythritol [Cavia porcellus, Mus musculus, Homo sapiens, Rattus norvegicus, Bos taurus, Oryctolagus cuniculus, Ovis aries, Canis lupus familiaris, Felis catus, Capra hircus, Equus caballus, Equus asinus, Erythrocebus patas]; proteolytic modification [Cavia porcellus, Mus musculus, Homo sapiens, Rattus norvegicus, Bos taurus, Oryctolagus cuniculus, Ovis aries, Canis lupus familiaris, Felis catus, Capra hircus, Equus caballus, Equus asinus, Erythrocebus patas]
Molecular weight: 310000 Da (gel filtration) [Homo sapiens]
pH optimum: 8.2 [Homo sapiens]; 8.35 [Capra hircus]
Temperature optimum: 23 °C (assay at) [Cavia porcellus, Mus musculus, Homo sapiens, Rattus norvegicus, Bos taurus, Oryctolagus cuniculus, Ovis aries, Canis lupus familiaris, Felis catus, Capra hircus, Equus caballus, Equus asinus, Erythrocebus patas]
Stability: the enzyme from animal tissues can be interconverted to EC 1.1.1.204, that from liver exists in vivo mainly as the dehydrogenase form, but can be converted into the oxidase form by storage at -20°C, by treatment with proteolytic enzymes or with organic solvents, or by thiol reagents such as Cu2+, N-ethylmaleimide or 4-hydroxymercuribenzoate, the effect of the thiol reagents can be reversed by thiols such as 1,4-dithioerythritol, in other animal tissues the enzyme exists almost entirely as EC 1.1.3.22 but can be converted into the dehydrogenase form by 1,4-dithioerythritol [Cavia porcellus, Mus musculus, Homo sapiens, Rattus norvegicus, Bos taurus, Oryctolagus cuniculus, Ovis aries, Canis lupus familiaris, Felis catus, Capra hircus, Equus caballus, Equus asinus, Erythrocebus patas]
Storage: -20°C, 27% loss of activity after 2 weeks, 51% loss of activity after 4 weeks, 89% loss of activity after 12 weeks, goat enzyme [Capra hircus]; 4°C, 31% loss of activity after 6 days, 54% loss of activity after 12 days, 72% loss of activity after 16 days, goat enzyme [Capra hircus]